Organism: Brucella ovis (strain ATCC 25840 / 63/290 / NCTC 10512)

Sub-pathway: lipid IV(A) from (3R)-3-hydroxytetradecanoyl-[acyl-carrier-protein] and UDP-N-acetyl-alpha-D-glucosamine
Step 1 of 6: Acyl-[acyl-carrier-protein]--UDP-N-acetylglucosamine O-acyltransferase, gene lpxA (BOV_1109), UniProt A5VQS3, EC 2.3.1.129
  a (3R)-hydroxyacyl-[ACP] + UDP-N-acetyl-alpha-D-glucosamine = a UDP-3-O-[(3R)-3-hydroxyacyl]-N-acetyl-alpha-D-glucosamine + holo-[ACP] [RHEA:67812]
  Location: Cytoplasm
  Function: Involved in the biosynthesis of lipid A, a phosphorylated glycolipid that anchors the lipopolysaccharide to the outer membrane of the cell.
  Evidence for the pathway: by sequence model
Step 2 of 6: UDP-3-O-acyl-N-acetylglucosamine deacetylase, gene lpxC (BOV_1379), UniProt A5VRG8, EC 3.5.1.108
  a UDP-3-O-[(3R)-3-hydroxyacyl]-N-acetyl-alpha-D-glucosamine + H2O = a UDP-3-O-[(3R)-3-hydroxyacyl]-alpha-D-glucosamine + acetate [RHEA:67816]
  Cofactors: Zn(2+)
  Function: Catalyzes the hydrolysis of UDP-3-O-myristoyl-N-acetylglucosamine to form UDP-3-O-myristoylglucosamine and acetate, the committed step in lipid A biosynthesis.
  Evidence for the pathway: by sequence model
Step 6 of 6: Tetraacyldisaccharide 4'-kinase, gene lpxK (BOV_A0196), UniProt A5VTV9, EC 2.7.1.130
  a lipid A disaccharide + ATP = a lipid IVA + ADP + H(+) [RHEA:67840]
  Function: Transfers the gamma-phosphate of ATP to the 4'-position of a tetraacyldisaccharide 1-phosphate intermediate (termed DS-1-P) to form tetraacyldisaccharide 1,4'-bis-phosphate (lipid IVA).
  Evidence for the pathway: by sequence model

Pathway: lipid IV(A) biosynthesis (glycolipid biosynthesis) in Brucella ovis (strain ATCC 25840 / 63/290 / NCTC 10512).
